ACP5 (Homo sapiens): relations recorded in HumanCyc
The pairs below are inferred automatically from reactions and complexes. Any citations are for those, not for the pair itself.

ACP5 catalyses a step that precedes the step catalysed by SULT1C3; SULT1E1.
ACP5 controls consumption of phosphate monoester.
ACP5 controls production of alcohol.